NAP1L1
Organism: Homo sapiens

Complexes listed under this subunit:
- NAP1L1 x2, UBE2O x2 [PDB; PDB:7un3, PDB:7un6]
- HT_DM_Cluster548: NAP1L1, FBXO11, NAP1L5, NAP1L3, NAP1L4, NAP1L2 [Compleat; PMID 22036573]